Caption: Death effector domain (DED) chains and procaspase-8 transprocessing. (a) Activation of procaspase-8 begins with DED chains, which consist of procaspase-8 p55/p53, procaspase-10 and c-FLIP. (b) Procaspase-8 homodimers are converted into active caspase-8 heterotetramers p182/p102 via the intermediate procaspase-8 p43/p41.
Paper: Role of Extrinsic Apoptotic Signaling Pathway during Definitive Erythropoiesis in Normal Patients and in Patients with β-Thalassemia. Olga Raducka-Jaszul, et al. Int J Mol Sci. 2020 May;21(9):3325. PMC7246929, F2
Pathway figure: Death effector domain (DED) chains and procaspase-8 transprocessing
